Level of organisation: Tissue
Cell type: hepatocyte
Component: process transport (GO:0006810), object thyroid hormone (CHEBI:60311), action increased
Upstream events: Activation, Hepatic nuclear receptor(s); Increased, Free serum thyroxine (T4)
Downstream events: Thyroxine (T4) in serum, Decreased; Increased, Clearance of thyroxine from serum
Taxa (evidence): African clawed frog

Name: Increased, Hepatic thyroid hormone uptake/transport
Key event 1158, AOP-Wiki

Part of:
- Hepatic nuclear receptor activation leading to altered amphibian metamorphosis (AOP 194, as key event)
- Competitive binding to thyroid hormone carrier protein transthyretin (TTR) leading to altered amphibian metamorphosis (AOP 366, as key event)
- Competitive binding to thyroid hormone carrier protein thyroid binding globulin (TBG) leading to altered amphibian metamorphosis (AOP 367, as key event)
- AOP for thyroid disorder caused by triphenyl phosphate via TRβ activation (AOP 393, as molecular initiating event)